MNXR192278: thymine,FMNH2:oxygen oxidoreductase (thymine hydroxylating, ring-opening)

Reaction: FMNH2 (MNXM1107623) + thymine (MNXM1369302) + 2 H(+) (MNXM1) + O2 (MNXM735438) = FMN (MNXM1364147) + (Z)-2-methylureidoacrylate peracid (MNXM2585)
Mass and charge balanced.
Compounds:
- FMNH2 (MNXM1107623; chebi:57618), C17H21N4O9P, charge -2, SMILES CC1=C(C)C=C2C(=C1)NC1=C(NC(=O)NC1=O)N2C[C@H](O)[C@H](O)[C@H](O)COP(=O)([O-])[O-]
- thymine (MNXM1369302; chebi:17821), C5H6N2O2, charge 0, SMILES CC1=CNC(=O)NC1=O
- H(+) (MNXM1; mnx:PROTON), H, charge 1, SMILES [H+]
- O2 (MNXM735438; chebi:15379), O2, charge 0, SMILES O=O
- FMN (MNXM1364147; chebi:17621), C17H21N4O9P, charge 0, SMILES CC1=C(C)C=C2C(=C1)N=C1C(=O)NC(=O)N=C1N2C[C@H](O)[C@H](O)[C@H](O)COP(=O)(O)O
- (Z)-2-methylureidoacrylate peracid (MNXM2585; chebi:63249), C5H8N2O4, charge 0, SMILES C/C(=C/NC(N)=O)C(=O)OO
EC numbers: 1.14.99.46 (pyrimidine monooxygenase)

The same reaction in each source database:
- KEGG R09937 (thymine,FMNH2:oxygen oxidoreductase (thymine hydroxylating, ring-opening)): Thymine + Reduced FMN + Oxygen <=> (Z)-2-Methylureidoacrylate peracid + FMN
